MNXR167805: reaction in the MetaNetX namespace

Reaction: 1-O-hexadecyl-2-(5Z,8Z,11Z,14Z-eicosatetraenoyl)-sn-glycerol + ATP = H(+) + ADP + 1-O-hexadecyl-2-(5Z,8Z,11Z,14Z-eicosatetraenoyl)-sn-glycero-3-phosphate
Mass and charge balanced.

The same reaction in each source database:
- Rhea 40403: 1-O-hexadecyl-2-(5Z,8Z,11Z,14Z-eicosatetraenoyl)-sn-glycerol + ATP = 1-O-hexadecyl-2-(5Z,8Z,11Z,14Z-eicosatetraenoyl)-sn-glycero-3-phosphate + ADP + H(+)
